EC 1.1.1.365, D-galacturonate reductase (SABIO-RK enzyme)
Class: Oxidoreductases > Acting on the CH-OH group of donors > With NAD(+) or NADP(+) as acceptor

Reactions measured:
- H+ + NADPH + D-Galacturonate <-> NADP+ + L-Galactonate
- NADP+ + L-Gulonate <-> H+ + NADPH + D-Glucuronate
- H+ + NADPH + Glyceraldehyde <-> NADP+ + Glycerol